Type: protein
Organism: Homo sapiens

Curated causal relations that act on it:
CASZ1 (Zinc finger protein castor homolog 1) up-regulates the quantity of [this protein] by transcriptional regulation.
  Evidence (PMID 24150064; Homo sapiens, endothelial cell): We have recently demonstrated that a novel transcriptional pathway involving activation of the Epidermal Growth Factor-like Domain 7 ([this protein]) gene by the transcription factor CASTOR (CASZ1) is required for blood vessel assembly and lumen morphogenesis.

Regulated entity: EGFL7
Identifier: Q9UHF1
Protein name: Epidermal growth factor-like protein 7